(-)-Epicatechin (cpd06619) in ModelSEED biochemistry

formula C15H14O6, charge 0, mass 290.0; SMILES Oc1cc(O)c2c(c1)O[C@H](c1ccc(O)c(O)c1)[C@H](O)C2; InChIKey PFTAWBLQPZVEMU-UKRRQHHQSA-N

Synonyms: 2,3-cis-epicatechin; epicatechin

KEGG C09727; MetaCyc CPD-7630

Formed in:
- 2 NADP + 7 H+ + IdB 1027 <=> 2 NADPH + (-)-Epicatechin (rxn04397, EC 1.3.1.77)
- NADPH + IdB 1027 <=> H2O + NADP + (-)-Epicatechin (rxn25790, EC 1.17.1.3)
- NADPH + 4 H+ + IdB 1027 <=> NADP + (-)-Epicatechin (rxn31512)
- 5 H+ + IdB 1027 <=> (-)-Epicatechin (rxn37029)
Consumed in:
- 2 NADP + (-)-Epicatechin <=> 2 NADPH + 3 H+ + IdB 1027 (rxn11671, EC 1.3.1.77)
- 2 NAD + (-)-Epicatechin <=> 2 NADH + 3 H+ + IdB 1027 (rxn35650, EC 1.3.1.77)
- beta-Glucogallin + (-)-Epicatechin <=> D-Glucose + (-)-epicatechin-3-O-gallate (rxn43189)
- UDP-glucose + (-)-Epicatechin => UDP + H+ + (-)-epicatechin-3'-O-glucoside (rxn47160)